Organism: Homo sapiens
Source: PhosphoSitePlus regulatory sites

Modified sites with a known effect (1):
- S218 phosphorylation: DHDKRAYsFCGTIEY | domain Pkinase | function: molecular association, regulation; enzymatic activity, induced | protein binding: AKAP6 (disrupted) | PMID 16337591; 7642538

Protein: RPS6KA2 (ribosomal protein S6 kinase A2)
Protein type: EC 2.7.11.1; KINASE; Kinase, protein; Protein kinase, AGC; Protein kinase, Ser/Thr (non-receptor); Translation; Tumor suppressor
UniProt: Q15349
